Organism: Homo sapiens
Source: Vesiclepedia, tissue

Members (21):
ACTBL2, AGRN, C3, CCN1, CD63, CHRDL1, COL4A1, COL4A2, FBLN1, FN1, HSPA4L, LAMA5, LGALS3BP, NID1, PDCD6IP, PKM, PXDN, TGFBI, THBS1, TINAGL1, TSG101

Category: Proximal tubular epithelial cells